Relations of Homo sapiens BCRP2 in Comparative Toxicogenomics Database, through Pathway Commons

BCRP2 is affected by 4,4'-sulfonyldiphenol [PMID 31601247]; all-trans-retinoic acid [PMID 23724009].